Organism: Homo sapiens

## Subunits
Kinesin-1 heavy chain (KIF5B, UniProt P33176). Microtubule-dependent motor required for normal distribution of mitochondria and lysosomes.
Pleckstrin homology domain-containing family M member 2 (PLEKHM2, UniProt Q8IWE5). May play a role in the regulation of conventional kinesin activity. Required for maintenance of the Golgi apparatus organization. May play a role in membrane tubulation.

Enzyme or complex: PLEKHM2-KIF5B complex